Ortholog: polyketide biosynthesis malonyl-CoA-[acyl-carrier-protein] transacylase
KEGG ortholog K15327
Symbol: pksC

Functional classification
KEGG Orthology (KO) > Brite Hierarchies > Protein families: metabolism > Polyketide biosynthesis proteins
Polyketide biosynthesis proteins > Polyketide tailoring proteins > beta-Branched incorporating proteins

Genes in model organisms
Bacillus subtilis subsp. subtilis 168: pksC

Cross-references
COG: COG0331

References
Chen XH et al. Structural and functional characterization of three polyketide synthase gene clusters in Bacillus amyloliquefaciens FZB 42. J Bacteriol 188:4024-36 (2006) doi:10.1128/JB.00052-06
Calderone CT et al. Convergence of isoprene and polyketide biosynthetic machinery: isoprenyl-S-carrier proteins in the pksX pathway of Bacillus subtilis. Proc Natl Acad Sci U S A 103:8977-82 (2006) doi:10.1073/pnas.0603148103
Calderone CT. Isoprenoid-like alkylations in polyketide biosynthesis. Nat Prod Rep 25:845-53 (2008) doi:10.1039/b807243d
